A compound

## Properties
* Formula: C25H36O8
* Exact mass: 464.2410
* Mol weight: 464.55

## Reactions
* Testosterone + UDP-glucuronate <=> this compound + UDP (R02502, EC 2.4.1.17)

## Pathways
* Steroid hormone biosynthesis (map00140)

## Classification
* Lipids > ST  Sterol lipids > ST02 Steroids > ST0202 C19 steroids (androgens) and derivatives
* Lipids > ST  Sterol lipids > ST05 Steroid conjugates > ST0501 Glucuronides

Name of this compound: Testosterone glucuronide
KEGG compound C11134
Also called: Testosterone 17beta-(beta-D-glucuronide)

## Cross-references
* CAS: 1180-25-2
* PubChem: 13316
* LIPIDMAPS: LMST05010012
* NIKKAJI: J752.948A
